(4S)-carveol and (4S)-dihydrocarveol degradation (MetaCyc pathway; reactions matched in BKMS-react)

- (+)-trans-carveol dehydrogenase (EC 1.1.1.275): (+)-trans-carveol + NAD+ = (+)-(S)-carvone + NADH + H+
   note: natural substrates
   ids: KEGG R06117; MetaCyc RXN-9397; BRENDA BR47616
- carvone reductase (EC 1.3.99.25): (-)-isodihydrocarvone + acceptor = (+)-carvone + reduced acceptor
   note: natural substrates, generic
   ids: KEGG R06372; MetaCyc RXN-9419; BRENDA BR48903
- (+)-borneol dehydrogenase (EC 1.1.1.198); dihydrocarveol dehydrogenase (EC 1.1.1.296): (+)-dihydrocarveol + NAD+ = (-)-dihydrocarvone + NADH
   note: natural substrates
   ids: KEGG R06383; MetaCyc RXN-9429; BRENDA BS187487
- monocyclic monoterpene ketone monooxygenase (EC 1.14.13.105): (1R,4S)-Iso-dihydrocarvone + NADPH + Oxygen + H+ <=> (4S,7R)-4-Isopropenyl-7-methyl-2-oxo-oxepanone + NADP+ + H2O
   note: natural substrates
   ids: KEGG R06387; MetaCyc RXN-9420
- monocyclic monoterpene ketone monooxygenase (EC 1.14.13.105): (1S,4S)-Dihydrocarvone + NADPH + Oxygen + H+ <=> (3S,6S)-6-Isopropenyl-3-methyl-2-oxo-oxepanone + NADP+ + H2O
   note: natural substrates
   ids: KEGG R06389; MetaCyc RXN-9431
- dihydrocarveol dehydrogenase (EC 1.1.1.296): (1R,2S,4S)-Neoiso-dihydrocarveol + NAD+ <=> (1R,4S)-Iso-dihydrocarvone + NADH + H+
   note: natural substrates
   ids: KEGG R06379; MetaCyc RXN-9425
- dihydrocarveol dehydrogenase (EC 1.1.1.296): (1R,2R,4S)-Iso-dihydrocarveol + NAD+ <=> (1R,4S)-Iso-dihydrocarvone + NADH + H+
   note: natural substrates
   ids: KEGG R06377; MetaCyc RXN-9426
- dihydrocarveol dehydrogenase (EC 1.1.1.296): (1S,2R,4S)-Neo-dihydrocarveol + NAD+ <=> (1S,4S)-Dihydrocarvone + NADH + H+
   note: natural substrates
   ids: KEGG R06385; MetaCyc RXN-9430
-  (EC 1.1.98): (4S,6S)-cis-carveol + mycofactocinone = (+)-carvone + mycofactocinol
   note: This reaction is different from EC 1.1.1.275, as it is caytalyzed by a |FRAME: CPLX-7608|, and does not require the presence of NAD+ |CITS: [10224006]|.; natural substrates
   ids: MetaCyc RXN-9401
- monoterpene epsilon-lactone hydrolase (EC 3.1.1.83): (4S,7R)-4-isopropenyl-7-methyloxepan-2-one + H2O = H+ + (3S,6R)-6-hydroxy-3-isopropenyl-heptanoate
   note: natural substrates
   ids: MetaCyc RXN-9421
-  (EC 6.2.1): (3S)-3-isopropenyl-6-oxoheptanoate + coenzyme A + ATP = (3S)-3-isopropenyl-6-oxoheptanoyl-CoA + ADP + phosphate
   note: natural substrates
   ids: MetaCyc RXN-9423
- monoterpene epsilon-lactone hydrolase (EC 3.1.1.83): (3S,6S)-6-Isopropenyl-3-methyl-2-oxo-oxepanone + H2O <=> (5S)-6-Hydroxy-5-isopropenyl-2-methylhexanoate
   note: natural substrates
   ids: KEGG R06393; MetaCyc RXN-9432
- no enzyme assigned: (1R,4S)-Iso-dihydrocarvone <=> (1S,4S)-Dihydrocarvone
   note: unclear reaction; natural substrates
   ids: KEGG R06381; MetaCyc RXN-9428
- no enzyme assigned: (3S,6R)-6-hydroxy-3-isopropenyl-heptanoate + NAD+ = H+ + (3S)-3-isopropenyl-6-oxoheptanoate + NADH
   note: natural substrates
   ids: MetaCyc RXN-9422
Gene names in square brackets are Swiss-Prot proteins with that EC number.